Pathway figure: Interaction of Medicinal Plants and Their Active Constituents With Potassium Ion Channels: A Systematic Review
Paper: Interaction of Medicinal Plants and Their Active Constituents With Potassium Ion Channels: A Systematic Review. Arezoo Rajabian, et al. Front Pharmacol. 2022;13:831963. PMC8902679, F3

Caption: Possible mechanism of the interaction of medicinal plants or phytochemicals with K+ channels in nociception. The activation of ATP-dependent K+ channels and modulation of NO/cGMP signaling pathway is involved in antinociception. NOS, nitric oxide synthase; NO, nitric oxide; L-Arg, l-Arginine; GC, guanylate cyclase; GTP, guanosine Triphosphate; cGMP, cyclic guanosine monophosphate; K+, potassium; KATP, ATP-sensitive potassium channel.
